Organism: Homo sapiens
EC: 1.14.19.3
Location: Multi-pass membrane protein (Potential); Endoplasmic reticulum membrane
General function: Involved in heme binding
Specific function: Component of a lipid metabolic pathway that catalyzes biosynthesis of highly unsaturated fatty acids (HUFA) from precursor essential polyunsaturated fatty acids (PUFA) linoleic acid (LA) (18:2n-6) and alpha-linolenic acid (ALA) (18:3n-3). Catalyzes the first and rate limiting step in this pathway which is the desaturation of LA (18:2n-6) and ALA (18:3n-3) into gamma- linoleic acid (GLA) (18:3n-6) and stearidonic acid (18:4n-3) respectively and other desaturation steps. Highly unsaturated fatty acids (HUFA) play pivotal roles in many biological functions. It catalizes as well the introduction of a cis double bond in palmitate to produce the mono-unsaturated fatty acid sapienate, the most abundant fatty acid in sebum
Domains: FA_desaturase (PF00487), Cyt-b5 (PF00173)

Associated metabolites:
alpha-Linolenic acid (PMID 17409318, 16988497, 17284757, 15481543, 12713571, 21210105); Stearidonic acid; Heme

Pathways:
alpha-Linolenic acid metabolism (map00592)

Gene Ontology:
Function: oxidoreductase activity; transition metal ion binding; catalytic activity; binding; metal ion binding; cation binding; iron ion binding; oxidoreductase activity, acting on paired donors, with incorporation or reduction of molecular oxygen; ion binding; heme binding; oxidoreductase activity, acting on paired donors, with oxidation of a pair of donors resulting in the reduction of molecular oxygen to two molecules of water
Process: oxidation reduction; lipid metabolic process; metabolic process; fatty acid biosynthetic process; fatty acid metabolic process; primary metabolic process; monocarboxylic acid metabolic process; cellular metabolic process; organic acid metabolic process; oxoacid metabolic process; carboxylic acid metabolic process

References:
PMID 14702039, PMID 15489334, PMID 17974005, PMID 16303743, PMID 10860662, PMID 9867867, PMID 12147235, PMID 12713571, PMID 12562861, PMID 12851727

Protein: Fatty acid desaturase 2 (gene FADS2, UniProt O95864, HMDBP03232, locus 11q12.2); also called D6D, Delta(6) desaturase, Delta(6) fatty acid desaturase